# Butyric acid
Organism: Homo sapiens

Receptors in cell-cell communication lists:
1. FFAR2 (Free fatty acid receptor 2): listed by MEBOCOST, MetaLinksDB; metabolite receptor; metabolite activation; metabolite binding; score 932
2. FFAR3 (Free fatty acid receptor 3): listed by MEBOCOST, MetaLinksDB; metabolite receptor; metabolite activation; metabolite binding; score 929
3. HCAR2 (Hydroxycarboxylic acid receptor 2): listed by MEBOCOST, MetaLinksDB; metabolite receptor; metabolite activation